SERPINB8 (serpin peptidase inhibitor, clade B (ovalbumin), member 8)
Signalling relations curated in SPIKE. Organism: Homo sapiens.

Interacts with: CAP1 (IP) [PMID 16189514]